Possible Homo sapiens genes, matched automatically to the figure's text: LRP1, FES, BAX

Caption: The figure illustrates mechanistic insights into the anti-cancer effect of synthesized Cu-LFNPs. The lactoferrin interacts with cancerous cells through the receptors present on the cell membranes, and lactoferrin, along with copper ions, gets released into the cytosol. Both of them cause ROS generation, and lactoferrin leads to apoptosis, and, copper causes cuproptosis eventually resulting in cell death. The green color is indicative of mitochondrial signaling pathway, pink color indicates cytosolic signaling while the blue color indicates the end result of these pathways
Paper: Lactoferrin based copper nanoparticles: a promising anti-cancer strategy against malignant melanoma. Deepinder Sharda, et al. Sci Rep. 2025;15(NA). PMC12485081, F6
Pathway figure: Figure illustrates mechanistic insights into the anti-cancer effect of synthesized Cu-LFNPs
